Reaction: acetyl-CoA + 3-dodecanoyl-3',4-di(3-methylbutanoyl)sucrose = 2-acetyl-3-dodecanoyl-3',4-di(3-methylbutanoyl)sucrose + CoA
Mass and charge balanced.
Compounds:
- acetyl-CoA (MNXM1104266; chebi:57288), C23H34N7O17P3S, charge -4, SMILES CC(=O)SCCNC(=O)CCNC(=O)[C@H](O)C(C)(C)COP(=O)([O-])OP(=O)([O-])OC[C@H]1O[C@@H](N2C=NC3=C2N=CN=C3N)[C@H](O)[C@@H]1OP(=O)([O-])[O-]
- 3-dodecanoyl-3',4-di(3-methylbutanoyl)sucrose (MNXM683059; metacycM:CPD-19047), C34H60O14, charge 0, SMILES CCCCCCCCCCCC(=O)O[C@@H]1[C@@H](O)[C@@H](O[C@]2(CO)O[C@H](CO)[C@@H](O)[C@@H]2OC(=O)CC(C)C)O[C@H](CO)[C@H]1OC(=O)CC(C)C
- 2-acetyl-3-dodecanoyl-3',4-di(3-methylbutanoyl)sucrose (MNXM683047; metacycM:CPD-19050), C36H62O15, charge 0, SMILES CCCCCCCCCCCC(=O)O[C@@H]1[C@@H](OC(C)=O)[C@@H](O[C@]2(CO)O[C@H](CO)[C@@H](O)[C@@H]2OC(=O)CC(C)C)O[C@H](CO)[C@H]1OC(=O)CC(C)C
- CoA (MNXM727276; chebi:57287), C21H32N7O16P3S, charge -4, SMILES CC(C)(COP(=O)([O-])OP(=O)([O-])OC[C@H]1O[C@@H](N2C=NC3=C2N=CN=C3N)[C@H](O)[C@@H]1OP(=O)([O-])[O-])[C@@H](O)C(=O)NCCC(=O)NCCS

The same reaction in each source database:
- MetaCyc: 3-dodecanoyl-3',4-di(3-methylbutanoyl)sucrose + acetyl-CoA => 2-acetyl-3-dodecanoyl-3',4-di(3-methylbutanoyl)sucrose + coenzyme A

Names: sucrose-3-lauroyl-4-isovaleroyl-3'-isovaleroyl-2-acetyltransferase
EC numbers: 2.3.1
Source identifiers: MetaCyc RXN18C3-37
MetaNetX MNXR165304
